Organism: Homo sapiens

Complexes listed under this subunit:
- [this subunit] x2 [PDB; PDB:5cyj, PDB:5det]

Subunit: RBPMS